Reaction: H(+) [side 1] + ADP [side 1] + 3alpha-hydroxy-5beta-androstan-17-one [side 1] + phosphate [side 1] = ATP [side 1] + 3alpha-hydroxy-5beta-androstan-17-one [side 2] + H2O [side 1]
Mass and charge balanced. Transport between compartments.

The same reaction in each source database:
- BiGG: ADP C10H12N5O10P2 [cytosol] + H+ [cytosol] + Phosphate [cytosol] + 3alpha-Hydroxy-5beta-androstan-17-one [cytosol] = ATP C10H12N5O13P3 [cytosol] + H2O H2O [cytosol] + 3alpha-Hydroxy-5beta-androstan-17-one [endoplasmic reticulum]
- VMH: Water [cytosol] + ATP [cytosol] + 3alpha-hydroxy-5beta-androstan-17-one [endoplasmic reticulum] => h [cytosol] + ADP [cytosol] + hydrogenphosphate [cytosol] + 3alpha-hydroxy-5beta-androstan-17-one [cytosol]

Names: Transport of 3Alpha-Hydroxy-5Beta-Androstan-17-One, Endoplasmatic Reticulum

Source identifiers: BiGG AHANDROSTANtr, VMH AHANDROSTANtr
MetaNetX MNXR154508
